Phytoestrogens
Mus musculus, Comparative Toxicogenomics Database, MeSH D048789

Phytoestrogens results in decreased expression of protein:
- Ccl2, Ccl5, Ifng, Il17a, Il1b, Il23a, Il6, Tnf (PMID 24388399)

Phytoestrogens affects the expression of mRNA:
- Bub1b, Csnk2a2, Dedd, Ercc5, Fermt2 (PMID 15721199)

Phytoestrogens results in decreased expression of mRNA:
- Hoxa10, Hoxa11 (PMID 16402032)

Phytoestrogens results in decreased activity of protein:
- Ache (PMID 20954807)

Effects on cell and tissue processes:
- Phytoestrogens results in decreased female mating behavior (PMID 17469925)
- Phytoestrogens results in decreased inflammatory response, in Aorta (PMID 24388399)
